MNXR195262: GTP cyclohydrolase II

Reaction: Formamidopyrimidine nucleoside triphosphate + 2 H2O = 2,5-diamino-6-hydroxy-4-(5-phosphoribosylamino)-pyrimidine + diphosphate + 6 H(+) + formate
Mass and charge balanced.
Compounds:
- Formamidopyrimidine nucleoside triphosphate (MNXM1103590; keggC:C05922), C10H18N5O15P3, charge 0, SMILES NC1=NC(N[C@@H]2O[C@H](COP(=O)(O)OP(=O)(O)OP(=O)(O)O)[C@@H](O)[C@H]2O)=C(NC=O)C(=O)N1
- H2O (WATER; mnx:WATER), H2O, charge 0, SMILES [H]O[H]
- 2,5-diamino-6-hydroxy-4-(5-phosphoribosylamino)-pyrimidine (MNXM1103734; chebi:58614), C9H14N5O8P, charge -2, SMILES NC1=NC(O)=C(N)C(N[C@@H]2O[C@H](COP(=O)([O-])[O-])[C@@H](O)[C@H]2O)=N1
- diphosphate (MNXM11; chebi:33019), HO7P2, charge -3, SMILES [H]OP(=O)([O-])OP(=O)([O-])[O-]
- H(+) (MNXM1; mnx:PROTON), H, charge 1, SMILES [H+]
- formate (MNXM39; chebi:15740), CHO2, charge -1, SMILES [H]C(=O)[O-]
EC numbers: 3.5.4.25 (GTP cyclohydrolase II)

The same reaction in each source database:
- SABIO-RK 15898: 2 H2O + Formamidopyrimidine nucleoside triphosphate = Diphosphate + Formate + 2,5-Diamino-6-hydroxy-4-(5'-phosphoribosylamino)-pyrimidine
